Ortholog: Marseillevirus putative endonuclease 4
KEGG ortholog K27522
